EC 3.4.24.56: insulysin (BRENDA) (part 5 of 10)
Reaction: Degradation of insulin, glucagon and other polypeptides. No action on proteins
Variants in Homo sapiens: E111Q (site-directed mutagenesis, the mtant shows highly reduced catalytic activity compared to the wild-typ enzyme) [Li 2007]; enzyme deficiency leads to development of either Alzheimer's disease and type 2 diabetes, overview [Qiu 2006]; no correlation of single nucleotide polymorphisms and IDE haplotypes with the risk of dementia, overview [Marlowe 2006]; C819A (thiol-directed modification of C819 likely causes local structure perturbation to reduce substrate binding and catalysis) [Malito 2008]; E111Q (catalysitcally inactive. Mutant forms ordered crystals of considerable size at a more rapid rate than the wild type) [Malito 2008]; construction of mutants lacking one or severall cysteine resiudes. A mutant devoid of all 13 cysteine residues is insensitive to the inhibition by S-nitrosoglutathione, hydrogen peroxide, or N-ethylmaleimide [Malito 2008]; IDE genotyping identification of polymorphisms, three polymorphisms occur in IDE promoter: -1002T/G (rs3758505), -179T/C (rs4646953) and -51C/T (rs4646954). The -1002T and -51C alleles are overrepresented in 357 sporadic Alzheimer disease patients when compared to those in 331 healthy individuals. Furthermore, -1002T/G and -51C/T are in strong linkage disequilibrium and they construct a relatively risky -1002T/-51C and a relatively protective -1002G/-51T [Zuo 2009]; E110Q (structure comparison to wild-type enzyme structure) [Manolopoulou 2009]; construction of Cys residue mutants of IDE, properties of oxidized and/or nitrosylated mutant enzymes compared to wild-type enzyme, overview [Ralat 2009]; IDE genotyping and identification of genetic variants, the A/T allele of IDE gene variant rs11187033 is associated with the metabolic syndrome, and might contribute to metabolic syndrome susceptibility in Chinese elders, overview [Lu 2009]; identification of a genetic variant 311 rs6583817, found in two Croatian isolated populations, unequivocally associated with increased IDE expression that is also associated with reduced plasma amyloidbeta40 and decreased late onset Alzheimer's disease susceptibility. rs6583817 increases reporter gene expression in Be(2)-C and Hep-G2 cell lines. Additional eleven IDE haplotypes, that also show significant association, overview [Carrasquillo 2010]; silencing of IDE in Hep-Ge cells by siRNA inhibits insulin degradation by up to 76% [Hulse 2009]; E111F (a mixed dimer in which one subunit contains the wild-type sequence and the other contains a E111F mutation that permits substrate binding, but not catalysis (E111F), exhibits a decrease in turnover number. A mixed dimer consisting of IDE:mutant E111F/Y609F IDE shows a high reduction in kcat, Km (Abz-GGFLRKHGQ-EDDnp) is 66% reduced compared to wild-type. Mixed dimer IDE:mutant E111F in which the inactive subunit can bind substrate exhibites a decreased activity than wild-type IDE towards substrate amyloid beta peptide) [Song 2011]
Variants in Homo sapiens: H112Q (a mixed dimer composed of one wild-type subunit and the other subunit containing a H112Q mutation that neither permits substrate binding nor catalysis exhibits the same turnover number per active subunit as wild-type IDE. Mixed oligomer IDE:IDE mutant H112Q shows similar kcat and Km (Abz-GGFLRKHGQ-EDDnp) compared to wild-type. Mixed dimer IDE:mutant H112Q IDE in which the inactive subunit does not bind substrate exhibits a slightly higher activity than wild-type IDE towards substrate amyloid beta peptide) [Song 2011]; Y609F (mutation Y609F in the distal part of the substrate binding site of the active subunit blocks allosteric activation regardless of the activity of the other subunit. A mixed dimer consisting of mutant Y609F IDE: mutant E111F IDE shows a high reduction in kcat and a reduction in Km compared to wild-type. A mixed dimer consisting of mutant Y609F IDE: mutant E111F/Y609F IDE shows a high reduction in kcat, Km (Abz-GGFLRKHGQ-EDDnp) is 50% reduced compared to wild-type. Substrate amyloid beta peptide: When the distal site is mutated on both subunits (Y609F IDE:IDE Y609F) there is an even greater decrease in the reaction rate) [Song 2011]; E341A (mutant is active in degrading substrate V, relative activity closed to wild-type) [Ralat 2011b]; E341K (mutant is active in degrading substrate V, relative activity 15% compared to wild-type. Exosite mutant is unable to further degrade the Ub1-74 fragment) [Ralat 2011b]; E341Q (mutant is active in degrading substrate V, relative activity 20% compared to wild-type. Exosite mutant is unable to further degrade the Ub1-74 fragment) [Ralat 2011b]; G339P (mutant is active in degrading substrate V, relative activity 75% compared to wild-type. Exosite mutant is unable to further degrade the Ub1-74 fragment) [Ralat 2011b]; G361P (mutant is active in degrading substrate V, relative activity 80% compared to wild-type. Exosite mutant is unable to further degrade the Ub1-74 fragment) [Ralat 2011b]; F530A (the mutation renders the enzyme hyperactive, with up to a 20fold enhancement in degrading activity) [McCord 2013]; G361A/G362A (the mutant has reduced enzymatic activity) [McCord 2013]; P284G (the mutation results in a slight reduction of enzyme catalysis) [McCord 2013]; P286G (the mutation results in a significant reduction of enzyme catalysis) [McCord 2013]; P289G (the mutant shows wild type activity) [McCord 2013]; P292G (the mutation results in intermediate reduction of enzyme catalysis) [McCord 2013]
Variants in Homo sapiens: R767A (the mutant exists mostly as a monomer) [McCord 2013]; S132C/E817C (the mutant preferentially stays in the closed state) [McCord 2013]; Y496A (the mutation dramatically impairs the enzymatic activity) [McCord 2013]; D426A (mutation diminishes activity) [Kurochkin 2017]; F807A (mutation decreass the Km-value of the amyloid beta substrate) [Kurochkin 2017]; K364A (mutation does not change the activity) [Kurochkin 2017]; K898A (mutation decreass the Km-value of the amyloid beta substrate) [Kurochkin 2017]; K898A (mutation results in increased catalytic activity) [Kurochkin 2017]; S137A (mutation decreass the Km-value of the amyloid beta substrate) [Kurochkin 2017]; A140D (specific activity with the substrates (7-methoxycoumarin-4-yl)acetyl-VEALYLVCGEK(2,4-dinitrophenyl)-OH and (7-methoxycoumarin-4-yl)acetyl-QKLVFFAEDVK(2,4-dinitrophenyl)-OH is below 1 nmol/min*mg) [Stefanidis 2018]; A140F (specific activity with the substrates (7-methoxycoumarin-4-yl)acetyl-VEALYLVCGEK(2,4-dinitrophenyl)-OH and (7-methoxycoumarin-4-yl)acetyl-QKLVFFAEDVK(2,4-dinitrophenyl)-OH is below 1 nmol/min*mg) [Stefanidis 2018]; A140K (specific activity with the substrates (7-methoxycoumarin-4-yl)acetyl-VEALYLVCGEK(2,4-dinitrophenyl)-OH and (7-methoxycoumarin-4-yl)acetyl-QKLVFFAEDVK(2,4-dinitrophenyl)-OH is below 1 nmol/min*mg) [Stefanidis 2018]; A140N (specific activity with the substrates (7-methoxycoumarin-4-yl)acetyl-VEALYLVCGEK(2,4-dinitrophenyl)-OH and (7-methoxycoumarin-4-yl)acetyl-QKLVFFAEDVK(2,4-dinitrophenyl)-OH is below 1 nmol/min*mg) [Stefanidis 2018]; A140W (specific activity with the substrates (7-methoxycoumarin-4-yl)acetyl-VEALYLVCGEK(2,4-dinitrophenyl)-OH and (7-methoxycoumarin-4-yl)acetyl-QKLVFFAEDVK(2,4-dinitrophenyl)-OH is below 1 nmol/min*mg) [Stefanidis 2018]; A140Y (specific activity with the substrates (7-methoxycoumarin-4-yl)acetyl-VEALYLVCGEK(2,4-dinitrophenyl)-OH and (7-methoxycoumarin-4-yl)acetyl-QKLVFFAEDVK(2,4-dinitrophenyl)-OH is below 1 nmol/min*mg) [Stefanidis 2018]; E111Q (specific activity with the substrates (7-methoxycoumarin-4-yl)acetyl-VEALYLVCGEK(2,4-dinitrophenyl)-OH and (7-methoxycoumarin-4-yl)acetyl-QKLVFFAEDVK(2,4-dinitrophenyl)-OH is below 1 nmol/min*mg) [Stefanidis 2018]; Y831A (specific activity with the substrates (7-methoxycoumarin-4-yl)acetyl-VEALYLVCGEK(2,4-dinitrophenyl)-OH and (7-methoxycoumarin-4-yl)acetyl-QKLVFFAEDVK(2,4-dinitrophenyl)-OH is below 1 nmol/min*mg) [Stefanidis 2018]; Y831D (specific activity with the substrates (7-methoxycoumarin-4-yl)acetyl-VEALYLVCGEK(2,4-dinitrophenyl)-OH and (7-methoxycoumarin-4-yl)acetyl-QKLVFFAEDVK(2,4-dinitrophenyl)-OH is below 1 nmol/min*mg) [Stefanidis 2018]
Variants in Homo sapiens: Y831F (specific activity with the substrates (7-methoxycoumarin-4-yl)acetyl-VEALYLVCGEK(2,4-dinitrophenyl)-OH and (7-methoxycoumarin-4-yl)acetyl-QKLVFFAEDVK(2,4-dinitrophenyl)-OH is below 1 nmol/min*mg) [Stefanidis 2018]; Y831K (specific activity with the substrates (7-methoxycoumarin-4-yl)acetyl-VEALYLVCGEK(2,4-dinitrophenyl)-OH and (7-methoxycoumarin-4-yl)acetyl-QKLVFFAEDVK(2,4-dinitrophenyl)-OH is below 1 nmol/min*mg) [Stefanidis 2018]; Y831N (specific activity with the substrates (7-methoxycoumarin-4-yl)acetyl-VEALYLVCGEK(2,4-dinitrophenyl)-OH and (7-methoxycoumarin-4-yl)acetyl-QKLVFFAEDVK(2,4-dinitrophenyl)-OH is below 1 nmol/min*mg) [Stefanidis 2018]; Y831W (specific activity with the substrates (7-methoxycoumarin-4-yl)acetyl-VEALYLVCGEK(2,4-dinitrophenyl)-OH and (7-methoxycoumarin-4-yl)acetyl-QKLVFFAEDVK(2,4-dinitrophenyl)-OH is below 1 nmol/min*mg) [Stefanidis 2018]; E111Q (inactive enzyme form) [Ivancic 2018]; E107Q (catalytically inactive mutant) [Smith-Carpenter 2018]; R183a (about 35% of the activity compared to wild-type enzyme with the substrate) [Smith-Carpenter 2018]; R183D (less than 5% of the activity compared to wild-type enzyme with the substrate (7-methoxycoumarin-4-yl)acetyl-KLVFFAEDK(Dnp)-OH) [Smith-Carpenter 2018]; R183E (about less than 5% of the activity compared to wild-type enzyme with the substrate (7-methoxycoumarin-4-yl)acetyl-KLVFFAEDK(Dnp)-OH) [Smith-Carpenter 2018]; R183K (about 30% of the activity compared to wild-type enzyme with the substrate (7-methoxycoumarin-4-yl)acetyl-KLVFFAEDK(Dnp)-OH) [Smith-Carpenter 2018]; R183N (about 10% of the activity compared to wild-type enzyme with the substrate (7-methoxycoumarin-4-yl)acetyl-KLVFFAEDK(Dnp)-OH) [Smith-Carpenter 2018]; R183Q (mutant Pitrm1 R183Q is implicated in inherited amyloidogenic neuropathy. Recombinant R183Q mutant is less active than the recombinant wild-type enzyme against recombinant amyloid beta-peptide (Abeta1-40). R183Q mutant enzyme exhibits significantly decreased rate of fluorogenic peptide hydrolysis ((7-methoxycoumarin-4-yl)acetyl-KLVFFAEDK(Dnp)-OH), yet retains similar binding affinity by comparison with the wild-type enzyme. Residue R183 is positioned within an N-terminal strand-loop-strand motif that is essential for enzyme function. A requirement for charged residues within 4.5 A of residue R183 is demonstrated. The R183Q mutant enzyme exhibits increased sensitivity to heat inactivation) [Smith-Carpenter 2018]
Subunits in Homo sapiens: human enzyme partially exists as homodimer or heterodimer [Ding 1992]; x * 110000, human, SDS-PAGE [Affholter 1988, Duckworth 1990]; tetramer (4 * 37000, human, SDS-PAGE of denatured enzyme) [Kolb 1980]; trimer (3 * 110000, SDS-PAGE) [Kurochkin 2001]; x * 113000, native enzyme, x * 56000, isolated C-terminal domain IDE-C, 1 * 60000, isolated N-terminal domain IDE-N, SDS-PAGE [Li 2006a]; enzyme may be subdivided into roughly equal sized domains IDE-C and IDE-N by limited proteolysis. Separation and analysis of domains show that IDE-N is a monomer and IDE-C serves to oligomerize IDE-N. IDE-C alone does not have catalytic activity, IDE-N alone has 2% of wild-type activity. By complexing IDE-C with IDE-N, activity can be restored to 30% of wild-type [Li 2006a]; dimer (2 * 113000, homodimer or heterodimer of isoforms 15a-IDE and 15b-IDE, SDS-PAGE) [Farris 2005]; enzyme interacts with Varicella zoster virus glycoprotein E through its extracellular domain [Li 2006b]; monomer (1 * 110000, about) [Hersh 2006]; monomer (1 * 110000) [Bernstein 2008]; the enzyme is probably part of a multienzyme complex and co-isolates with the multicatalytic proteinase [Bernstein 2008]; the catalytic domain of IDE is located in the amino subunit, the secondary structure of the IDE binding domain is likely important for its interaction with IDE [Li 2007]; monomer or dimer (in solution the enzyme exists as a monomer/dimer mixture) [Ralat 2009]; oligomeric forms of IDE treated with H2O2 and GSN, 280-290 kDa, overview [Ralat 2009]; the two domains of the monomer form a crypt to enclose the substrate and prevent entry or escape of the substrates [Hulse 2009]; oligomer (monomeric IDE is composed of two domains, N- and C-terminal domain, of about 55000 Da, can occur as tetramer or dimer) [Hulse 2009]; dimer [Song 2011]; x * 110000, SDS-PAGE [Tundo 2013]; dimer (X-ray scattering) [McCord 2013]
Molecular weight in Homo sapiens: 110000 Da (x * 110000, human, SDS-PAGE) [Affholter 1988, Duckworth 1990]; 110500 Da (human, calculation from sequence of cDNA) [Affholter 1988]; amino acid sequence of insulinase and homologues [Rawlings 1991a]; 37000 Da (4 * 37000, human, SDS-PAGE of denatured enzyme) [Kolb 1980]; 150000-160000 Da (human, gel chromatography, gel electrophoresis) [Kolb 1980]; 110000 Da (SDS-PAGE) [Chesneau 2000]; 110000 Da (3 * 110000, SDS-PAGE) [Kurochkin 2001]; 300000 Da (gel filtration) [Kurochkin 2001]; 56000 Da (x * 113000, native enzyme, x * 56000, isolated C-terminal domain IDE-C, 1 * 60000, isolated N-terminal domain IDE-N, SDS-PAGE) [Li 2006a]; 60000 Da (x * 113000, native enzyme, x * 56000, isolated C-terminal domain IDE-C, 1 * 60000, isolated N-terminal domain IDE-N, SDS-PAGE) [Li 2006a]; 113000 Da (x * 113000, native enzyme, x * 56000, isolated C-terminal domain IDE-C, 1 * 60000, isolated N-terminal domain IDE-N, SDS-PAGE) [Li 2006a]; 113000 Da (2 * 113000, homodimer or heterodimer of isoforms 15a-IDE and 15b-IDE, SDS-PAGE) [Farris 2005]; 220000 Da (native PAGE) [Farris 2005]; 110000 Da (about) [Hersh 2006]; 110000 Da (1 * 110000) [Bernstein 2008]; 110000 Da (monomeric enzyme) [Ralat 2009]; 150000 Da (monomer/dimer mixture of solubilized enzyme, gel filtration) [Ralat 2009]; 110000 Da [Hulse 2009, Stefanidis 2018]; 110000 Da (x * 110000, SDS-PAGE) [Tundo 2013]
pH optimum in Homo sapiens: pI: 5.8 [Kolb 1980]; 7.4 (assay at) [Fawcett 2007, Zhao 2007, Cabrol 2009, Song 2011]; 7.3 (assay at, substrate (7-methoxycoumarin-4-yl)acetyl-RPPGFSAFK-2,4-dinitrophenyl) [Im 2007]; 7.4 (assay at, substrates amyloid beta-peptide and o-aminobenzoic acid-GGFLRKHGQ-ethylenediamine-2,4-dinitrophenyl) [Im 2007]; 7.5 (assay at) [Wang 2009, Kummer 2012, Durham 2015]; 7.2 (assay at) [Manolopoulou 2009]; 8 (assay at) [Ralat 2009]; 7.7 (assay at) [Zhang 2010]
Temperature optimum in Homo sapiens: 37 °C (assay at) [Kolb 1980, Zhao 2007, Manolopoulou 2009, Ralat 2009, Zhang 2010, Song 2011, Ralat 2011a, Ralat 2011b, Durham 2015]; 22 °C (assay at, substrate o-aminobenzoic acid-GGFLRKHGQ-ethylenediamine-2,4-dinitrophenyl) [Im 2007]; 37 °C (assay at, substrates amyloid beta-peptide and (7-methoxycoumarin-4-yl)acetyl-RPPGFSAFK-2,4-dinitrophenyl) [Im 2007]; 30 °C (assay at) [Wang 2009, Kummer 2012]
pH stability in Homo sapiens: 5.5-9 (unstable below pH 5.5 and above pH 9.0) [Kolb 1980]; 3-5 (at very low pH (less than 5.0) the enzyme loses its capability to bind insulin at the catalytic site, so that the substrate is quickly released) [Grasso 2015a]
Thermal stability in Homo sapiens: 40 °C (irreversible inactivation and denaturation) [Kolb 1980]; the oxidative burst of BV-2 microglial cells leads to oxidation or nitrosylation of secreted IDE, leading to decreased IDE thermostability [Ralat 2009]; 42 °C (3 min, 50% inactivation of mutant enzyme R183Q) [Smith-Carpenter 2018]; 49 °C (3 min, 50% inactivation of wild-type enzyme) [Smith-Carpenter 2018]
Stability in Homo sapiens: repeated freezing and thawing inactivates [Kolb 1980]
Storage in Homo sapiens: -40°C, neutral pH, stable for a long time [Kolb 1980]; 4°C, neutral pH, stable for several days but specific activity decreases [Kolb 1980]
Crystal structure in Homo sapiens: mutant E111Q in complex with substrates insulin B-chain, amyloid beta-protein, amylin and glucagon. Enzyme forms an enclosed cage just large enough to encapsulate insulin. enclosed substrate undergoes conformational changes to form beta-sheets with two discrete regions of enzyme for degradation [Shen 2006]; purified recombinant mutant E11Q in complex with peptide substrate, and substrate-free mutant Y831F, hanging drop vapour diffusion method, 0.001 ml of 15-20 mg/ml protein and 0.001 ml of crystallization solution, containing 10-13% PEGMME 5000, 100 mM HEPES, pH 7.0, 4-14% Tacsimate, and 10% dioxane, are mixed and equilibrated with 0.5 ml of well solution at 18 °C, 3-5 days, cryoprotection by 15-30% glycerol, X-ray diffraction structure determination and analysis at 2.8-3.0 A resolution, modeling [Im 2007]; in complex with bradykinin, to 1.9 A resolution. Bradykinin binds to the exosite. Residue C819 is located inside the catalytic chamber pointing toward an extended hydrophobic pocket. Specific activity similar to wild-type using substrate 7-methoxycoumarin-4-ylacetyl-NPPGFSAFK-2,4-dinitrophenyl [Malito 2008]; analysis of the crystal structure of IDE active site, overview [Bora 2010a]; purified recombinant mutant E110Q with bound insulin, hanging drop vapor diffusion method, 0.001 ml of 16-20 mg/ml protein in 20 mM Tris-HCl, pH 8.0, 50 mM NaCl, is mixed with 0.001 ml of reservoir solution containing, 10-13% PEG MME 5000, 100 mM HEPES, pH 7.0, 4-14% tacsimate, and 10% dioxane, equilibration over 0.5 ml of reservoir solution, 18°C, 3-5 days, X-ray diffraction structure determination and analysis at 2.6-2.8 A resolution, molecular replacement [Manolopoulou 2009]; X-ray diffraction structure determination and analysis of enzyme-substrate complexes IDE-IGF-II and IDE-TGF-alpha at 2.3 A resolution and IDE-amylin at 2.9 A resolution [Guo 2010]; IDE in closed conformation [Hulse 2009]; mutant E111Q, in complex with inhibitors, hanging drop vapor-diffusion method, using 10-13% (w/v) PEG MME 5000, 100 mM HEPES pH 7.0, 4-14% (w/v) tacsimate, 10% (v/v) dioxane [Charton 2014]; hanging drop vapor diffusion method, using 0.1 M sodium cacodylate (pH 6.5), 0.2 M MgCl2, and 10% (w/v) PEG-3000 at 18°C [McCord 2013]; hanging drop vapor diffusion method, X-ray co-crystal structures, including an insulin-degrading enzyme-ligand-glucagon ternary complex, reveal substrate-dependent interactions that enable these inhibitors to potently block insulin binding while allowing glucagon cleavage, even at saturating inhibitor concentrations [Maianti 2019]
Cloning in Homo sapiens: Drosophila melanogaster [Becker 1995]; Eimeria bovis [Becker 1995]; human [Becker 1995]; polyhistidine- and haemagglutinin-tagged recombinant wild-type and catalytically inactive mutants expressed in bacteria [Chesneau 2000]; expressed in bacteria [Kurochkin 2001]; a form of the enzyme derived from an alternative translational start site that can localize to mitochondria instead of the cytosol [Hersh 2006]; expression of the enzyme in transgenic mice under control of the H1 CMV promoter [Hwang 2007, Jee 2007]; expression of wild-type and mutant enzymes in HEK-293swe.3 cells, that stably expresses Myc-epitope tagged human APP-695 harboring the FAD-linked, socalled Swedish mutation [Im 2007]; genetic linkage and association of Alzheimer disease on chromosome 10q23-24 in the region harboring the IDE gene [Kim 2007]; expression in cells of Spodoptera frugiperda [Grasso 2007]; IDE gene is localized on chromosome 10q24, genotyping of IDE in the Finnish population, overview [Vepsaelaeinen 2007]; expression of wild-type and mutant enzymes in Escherichia coli [Li 2007]; determination of allele frequencies for Caucasians and Japanese, genotyping, single nucleotide polymorphism in the IDE gene, no association of IDE haplotypes with the risk of dementia, overview [Marlowe 2006]; IDE expression analysis in neuron tissue, overview [Du 2009]; IDE genotyping, expression of promoter constructs in Hela cells and SH-SY5Y cells [Zuo 2009]; expression of His-tagged IDE in Escherichia coli strain Rosetta (DE3) [Manolopoulou 2009]; expressed in BV-2 cells [Ralat 2009]; expression of His-tagged wild-type and mutant IDEs in Escherichia coli strain Rosetta (DE3) [Ralat 2009]; the gene encoding IDE is located on chromosome 10q23-q25, a gene locus linked to schizophrenia [Bernstein 2009]; IDE gene, genotyping in Chinese population, Shanghai, China [Lu 2009]; DNA and amino acid sequence determination and analysis, genotyping, overview [Carrasquillo 2010]; genotyping, IDE shows a large genetic variability [Hulse 2009]; IDE is expressed in Sf9 insect cells by using baculovirus system [Song 2011]; expressed in Escherichia coli [Ralat 2011a, Ralat 2011b]; recombinantly expressed [Kummer 2012]; expression in CHO cell [Abdul-Hay 2012]; expressed in Escherichia coli Rosetta (DE3) cells [McCord 2013]; glutathione S-transferase-tagged human insulin-degrading enzyme in pGEX-6p-1 vector is transformed into Escherichia coli BL21-CodonPlus (DE3) competent cells [Krasinski 2018]
Cloning in Homo sapiens: expression in Escherichia coli BL21 [Kurochkin 2017]; wild-type and E111Q glutathione S-transferase tagged human insulin-degrading enzyme are expressed in Escherichia coli BL21 (DE3) codon plus competent cells [Ivancic 2018]; expression in Escherichia coli [Durham 2015]; expressed in and isolated from Escherichia coli as C-terminal polyhistidine tagged fusion partners lacking N-terminal mitochondrial targeting sequence [Smith-Carpenter 2018]
Purification in Homo sapiens: partial [Ding 1992, Ebrahim 1991]; recombinant wild-type and catalytically inactive mutants [Chesneau 2000]; wild-type and mutant enzymes [Im 2007]; isolation of the IDE/proteasomal complex from MCF-7 cells and HepG2 cells, IDE copurifies with the retinoblastoma tumor suppressor protein, overview [Radulescu 2010]; recombinant His-tagged IDE from Escherichia coli strain Rosetta (DE3) by nickel affinity chromatography [Manolopoulou 2009]; recombinant His-tagged wild-type and mutant IDEs from Escherichia coli strain Rosetta (DE3) by nickel affinity chromatography [Ralat 2009]; using Ni-affinity chromatography [Song 2011]; using Ni-NTA chromatography [Ralat 2011b]; Ni-NTA column chromatography, Source Q column chromatography, and Superdex 200 gel filtration [McCord 2013]

References:
[Ding 1992] Ding, L.; Becker, A.B.; Suzuki, A.; Roth, R.A. Comparison of the enzymatic and biochemical properties of human insulin-degrading enzyme and Escherichia coli protease III (1992), J. Biol. Chem., 267, 2414-2420.
[Affholter 1988] Affholter, J.A.; Fried, V.A.; Roth, R.A. Human insulin-degrading enzyme shares structural and functional homologies with E. coli protease III (1988), Science, 242, 1415-1418.
[Duckworth 1990] Duckworth, W.C.; Hamel, F.G.; Bennett, R.; Ryan, M.P.; Roth, R.A. Human red blood cell insulin-degrading enzyme and rat skeletal muscle insulin protease share antigenic sites and generate identical products from insulin (1990), J. Biol. Chem., 265, 2984-2987.
[Becker 1995] Becker, A.B.; Roth, R.A. Insulysin and pitrilysin: insulin-degrading enzymes of mammals and bacteria (1995), Methods Enzymol., 248, 693-703.
[Rawlings 1991a] Rawlings, N.D.; Barrett, A.J. Homologues of insulinase, a new superfamily of metalloendopeptidases (1991), Biochem. J., 275, 389-391.
[Kolb 1980] Kolb, H.J.; Standl, E. Purification to homogeneity of an insulin-degrading enzyme from human erythrocytes (1980), Hoppe-Seyler's Z. Physiol. Chem., 361, 1029-1039.
[Ebrahim 1991] Ebrahim, A.; Hamel, F.G.; Bennett, R.G.; Duckworth, W.C. Identification of the metal associated with the insulin degrading enzyme (1991), Biochem. Biophys. Res. Commun., 181, 1398-1406.
[Chesneau 2000] Chesneau, V.; Vekrellis, K.; Rosner, M.R.; Selkoe, D.J. Purified recombinant insulin-degrading enzyme degrades amyloid beta-protein but does not promote its oligomerization (2000), Biochem. J., 351, 509-516.
[Kurochkin 2001] Kurochkin, I.V. Insulin-degrading enzyme: embarking on amyloid destruction (2001), Trends Biochem. Sci., 26, 421-425.
[Li 2006a] Li, P.; Kuo, W.L.; Yousef, M.; Rosner, M.R.; Tang, W.J. The C-terminal domain of human insulin degrading enzyme is required for dimerization and substrate recognition (2006), Biochem. Biophys. Res. Commun., 343, 1032-1037.
[Farris 2005] Farris, W.; Leissring, M.A.; Hemming, M.L.; Chang, A.Y.; Selkoe, D.J. Alternative splicing of human insulin-degrading enzyme yields a novel isoform with a decreased ability to degrade insulin and amyloid beta-protein (2005), Biochemistry, 44, 6513-6525.
[Li 2006b] Li, Q.; Ali, M.A.; Cohen, J.I. Insulin degrading enzyme is a cellular receptor mediating Varicella-zoster virus infection and cell-to-cell spread (2006), Cell, 127, 305-316.
[Shen 2006] Shen, Y.; Joachimiak, A.; Rosner, M.R.; Tang, W.J. Structures of human insulin-degrading enzyme reveal a new substrate recognition mechanism (2006), Nature, 443, 870-874.
[Fawcett 2007] Fawcett, J.; Permana, P.A.; Levy, J.L.; Duckworth, W.C. Regulation of protein degradation by insulin-degrading enzyme: analysis by small interfering RNA-mediated gene silencing (2007), Arch. Biochem. Biophys., 468, 128-133.
[Hersh 2006] Hersh, L.B. The insulysin (insulin degrading enzyme) enigma (2006), Cell. Mol. Life Sci., 63, 2432-2434.
[Hwang 2007] Hwang, D.Y.; Seo, S.; Kim, Y.; Kim, C.; Shim, S.; Jee, S.; Lee, S.; Sin, J.; Cho, J.; Kang, B.; Jang, I.; Cho, J. Significant change in insulin production, glucose tolerance and ER stress signaling in transgenic mice coexpressing insulin-siRNA and human IDE (2007), Int. J. Mol. Med., 19, 65-73.
[Jee 2007] Jee, S.; Hwang, D.; Seo, S.; Kim, Y.; Kim, C.; Kim, B.; Shim, S.; Lee, S.; Sin, J.; Bae, C.; Lee, B.; Jang, M.; Kim, M.; Yim, S.; Jang, I.; Cho, J.; Chae, K. Microarray analysis of insulin-regulated gene expression in the liver: the use of transgenic mice co-expressing insulin-siRNA and human IDE as an animal model (2007), Int. J. Mol. Med., 20, 829-835.
[Im 2007] Im, H.; Manolopoulou, M.; Malito, E.; Shen, Y.; Zhao, J.; Neant-Fery, M.; Sun, C.Y.; Meredith, S.C.; Sisodia, S.S.; Leissring, M.A.; Tang, W.J. Structure of substrate-free human insulin-degrading enzyme (IDE) and biophysical analysis of ATP-induced conformational switch of IDE (2007), J. Biol. Chem., 282, 25453-25463.
[Kim 2007] Kim, M.; Hersh, L.B.; Leissring, M.A.; Ingelsson, M.; Matsui, T.; Farris, W.; Lu, A.; Hyman, B.T.; Selkoe, D.J.; Bertram, L.; Tanzi, R.E. Decreased catalytic activity of the insulin-degrading enzyme in chromosome 10-linked Alzheimer disease families (2007), J. Biol. Chem., 282, 7825-7832.
[Bernstein 2008] Bernstein, H.G.; Lendeckel, U.; Bukowska, A.; Ansorge, S.; Ernst, T.; Stauch, R.; Truebner, K.; Steiner, J.; Dobrowolny, H.; Bogerts, B. Regional and cellular distribution patterns of insulin-degrading enzyme in the adult human brain and pituitary (2008), J. Chem. Neuroanat., 35, 216-224.
[Grasso 2007] Grasso, G.; Rizzarelli, E.; Spoto, G. AP/MALDI-MS complete characterization of the proteolytic fragments produced by the interaction of insulin degrading enzyme with bovine insulin (2007), J. Mass Spectrom., 42, 1590-1598.
[Vepsaelaeinen 2007] Vepsaelaeinen, S.; Parkinson, M.; Helisalmi, S.; Mannermaa, A.; Soininen, H.; Tanzi, R.E.; Bertram, L.; Hiltunen, M. Insulin-degrading enzyme is genetically associated with Alzheimers disease in the Finnish population (2007), J. Med. Genet., 44, 606-608.
[Li 2007] Li, Q.; Krogmann, T.; Ali, M.A.; Tang, W.J.; Cohen, J.I. The amino terminus of varicella-zoster virus (VZV) glycoprotein E is required for binding to insulin-degrading enzyme, a VZV receptor (2007), J. Virol., 81, 8525-8532.
[Qiu 2006] Qiu, W.Q.; Folstein, M.F. Insulin, insulin-degrading enzyme and amyloid beta-peptide in Alzheimers disease: review and hypothesis (2006), Neurobiol. Aging, 27, 190-198.
[Zhao 2007] Zhao, Z.; Xiang, Z.; Haroutunian, V.; Buxbaum, J.D.; Stetka, B.; Pasinetti, G.M. Insulin degrading enzyme activity selectively decreases in the hippocampal formation of cases at high risk to develop Alzheimers disease (2007), Neurobiol. Aging, 28, 824-830.
[Marlowe 2006] Marlowe, L.; Peila, R.; Benke, K.S.; Hardy, J.; White, L.R.; Launer, L.J.; Myers, A. Insulin-degrading enzyme haplotypes affect insulin levels but not dementia risk (2006), Neurodegener. Dis., 3, 320-326.
[Malito 2008] Malito, E.; Ralat, L.A.; Manolopoulou, M.; Tsay, J.L.; Wadlington, N.L.; Tang, W.J. Molecular bases for the recognition of short peptide substrates and cysteine-directed modifications of human insulin-degrading enzyme (2008), Biochemistry, 47, 12822-12834.
[Du 2009] Du, J.; Zhang, L.; Liu, S.; Zhang, C.; Huang, X.; Li, J.; Zhao, N.; Wang, Z. PPARgamma transcriptionally regulates the expression of insulin-degrading enzyme in primary neurons (2009), Biochem. Biophys. Res. Commun., 383, 485-490.
[Radulescu 2010] Radulescu, R.T.; Duckworth, W.C.; Levy, J.L.; Fawcett, J. Retinoblastoma protein co-purifies with proteasomal insulin-degrading enzyme: implications for cell proliferation control (2010), Biochem. Biophys. Res. Commun., 395, 196-199.
[Bora 2010a] Bora, R.P.; Prabhakar, R. Elucidation of interactions of Alzheimer amyloid beta peptides (Abeta40 and Abeta42) with insulin degrading enzyme: a molecular dynamics study (2010), Biochemistry, 49, 3947-3956.
[Zuo 2009] Zuo, X.; Jia, J. Promoter polymorphisms which modulate insulin degrading enzyme expression may increase susceptibility to Alzheimer's disease (2009), Brain Res., 1249, 1-8.
[Wang 2009] Wang, R.; Wang, S.; Malter, J.S.; Wang, D.S. Effects of 4-hydroxy-nonenal and Amyloid-beta on expression and activity of endothelin converting enzyme and insulin degrading enzyme in SH-SY5Y cells (2009), J. Alzheimers Dis., 17, 489-501.
[Manolopoulou 2009] Manolopoulou, M.; Guo, Q.; Malito, E.; Schilling, A.B.; Tang, W.J. Molecular basis of catalytic chamber-assisted unfolding and cleavage of human insulin by human insulin-degrading enzyme (2009), J. Biol. Chem., 284, 14177-14188.
[Ralat 2009] Ralat, L.A.; Ren, M.; Schilling, A.B.; Tang, W.J. Protective role of Cys-178 against the inactivation and oligomerization of human insulin-degrading enzyme by oxidation and nitrosylation (2009), J. Biol. Chem., 284, 34005-34018.
[Guo 2010] Guo, Q.; Manolopoulou, M.; Bian, Y.; Schilling, A.B.; Tang, W.J. Molecular basis for the recognition and cleavages of IGF-II, TGF-alpha, and amylin by human insulin-degrading enzyme (2010), J. Mol. Biol., 395, 430-443.
[Bernstein 2009] Bernstein, H.G.; Ernst, T.; Lendeckel, U.; Bukowska, A.; Ansorge, S.; Stauch, R.; Have, S.T.; Steiner, J.; Dobrowolny, H.; Bogerts, B. Reduced neuronal expression of insulin-degrading enzyme in the dorsolateral prefrontal cortex of patients with haloperidol-treated, chronic schizophrenia (2009), J. Psychiatr. Res., 43, 1095-1105.
[Lu 2009] Lu, X.; Huang, Y.; Liu, Y.; Wu, X.; Shi, X. Variants in the insulin-degrading enzyme gene are associated with metabolic syndrome in Chinese elders (2009), Metab. Clin. Exp., 58, 1465-1469.
[Cabrol 2009] Cabrol, C.; Huzarska, M.A.; Dinolfo, C.; Rodriguez, M.C.; Reinstatler, L.; Ni, J.; Yeh, L.A.; Cuny, G.D.; Stein, R.L.; Selkoe, D.J.; Leissring, M.A. Small-molecule activators of insulin-degrading enzyme discovered through high-throughput compound screening (2009), PLoS ONE, 4, e5274.
[Carrasquillo 2010] Carrasquillo, M.M.; Belbin, O.; Zou, F.; Allen, M.; Ertekin-Taner, N.; Ansari, M.; Wilcox, S.L.; Kashino, M.R.; Ma, L.; Younkin, L.H.; Younkin, S.G.; Younkin, C.S.; Dincman, T.A.; Howard, M.E.; Howell, C.C.; Stanton, C.M.; Watson, C.M.; Crump, M.; Vitart, V.; Hayward, C.; Hastie, N.D.; Rudan, I.; Campbell, H.; , P. Concordant association of insulin degrading enzyme gene (IDE) variants with IDE mRNA, Abeta, and Alzheimers disease (2010), PLoS ONE, 5, e8764.
[Zhang 2010] Zhang, W.J.; Luo, X.; Guo, Z.Y. In vitro degradation of insulin-like peptide 3 by insulin-degrading enzyme (2010), Protein J., 29, 93-98.
[Hulse 2009] Hulse, R.E.; Ralat, L.A.; Wei-Jen, T. Structure, function, and regulation of insulin-degrading enzyme (2009), Vitam. Horm., 80, 635-648.
[Song 2011] Song, E.; Rodgers, D.; Hersh, L. Mixed dimers of insulin-degrading enzyme reveal a cis activation mechanism (2011), J. Biol. Chem., 286, 13853-13858.
[Ralat 2011a] Ralat, L.A.; Guo, Q.; Ren, M.; Funke, T.; Dickey, D.M.; Potter, L.R.; Tang, W.J. Insulin-degrading enzyme modulates the natriuretic peptide-mediated signaling response (2011), J. Biol. Chem., 286, 4670-4679.
[Ralat 2011b] Ralat, L.A.; Kalas, V.; Zheng, Z.; Goldman, R.D.; Sosnick, T.R.; Tang, W.J. Ubiquitin is a novel substrate for human insulin-degrading enzyme (2011), J. Mol. Biol., 406, 454-466.
[Kummer 2012] Kummer, M.P.; Huelsmann, C.; Hermes, M.; Axt, D.; Heneka, M.T. Nitric Oxide Decreases the Enzymatic Activity of Insulin Degrading Enzyme in APP/PS1 Mice (2012), J. Neuroimmune Pharmacol., 7, 165-172.
[Grasso 2015a] Grasso, G.; Satriano, C.; Milardi, D. A neglected modulator of insulin-degrading enzyme activity and conformation: The pH (2015), Biophys. Chem., 203-204, 33-40.
[Charton 2014] Charton, J.; Gauriot, M.; Totobenazara, J.; Hennuyer, N.; Dumont, J.; Bosc, D.; Marechal, X.; Elbakali, J.; Herledan, A.; Wen, X.; Ronco, C.; Gras-Masse, H.; Heninot, A.; Pottiez, V.; Landry, V.; Staels, B.; Liang, W.; Leroux, F.; Tang, W.; Deprez, B.; De Structure-activity relationships of imidazole-derived 2-[N -carbamoylmethyl-alkylamino]acetic acids, dual binders of human insulin-degrading enzyme (2014), Eur. J. Med. Chem., 90, 547-567.
[Tundo 2013] Tundo, G.; Sbardella, D.; Ciaccio, C.; Bianculli, A.; Orlandi, A.; Desimio, M.; Arcuri, G.; Coletta, M.; Marini, S. Insulin-degrading enzyme (IDE): A novel heat shock-like protein (2013), J. Biol. Chem., 288, 2281-2289.
[Abdul-Hay 2012] Abdul-Hay, S.O.; Sahara, T.; McBride, M.; Kang, D.; Leissring, M.A. Identification of BACE2 as an avid beta-amyloid-degrading protease (2012), Mol. Neurodegener., 7, 46.
[McCord 2013] McCord, L.; Liang, W.; Dowdell, E.; Kalas, V.; Hoey, R.; Koide, A.; Koide, S.; Tang, W. Conformational states and recognition of amyloidogenic peptides of human insulin-degrading enzyme (2013), Proc. Natl. Acad. Sci. USA, 110, 13827-13832.
[Krasinski 2018] Krasinski, C.A.; Ivancic, V.A.; Zheng, Q.; Spratt, D.E.; Lazo, N.D. Resveratrol sustains insulin-degrading enzyme activity toward Abeta42 (2018), ACS Omega, 3, 13275-13282 .
[Kurochkin 2017] Kurochkin, I.V.; Guarnera, E.; Wong, J.H.; Eisenhaber, F.; Berezovsky, I.N. Toward allosterically increased catalytic activity of insulin-degrading enzyme against amyloid peptides (2017), Biochemistry, 56, 228-239 .
[Stefanidis 2018] Stefanidis, L.; Fusco, N.D.; Cooper, S.E.; Smith-Carpenter, J.E.; Alper, B.J. Molecular determinants of substrate specificity in human insulin-degrading enzyme (2018), Biochemistry, 57, 4903-4914 .
[Ivancic 2018] Ivancic, V.A.; Krasinski, C.A.; Zheng, Q.; Meservier, R.J.; Spratt, D.E.; Lazo, N.D. Enzyme kinetics from circular dichroism of insulin reveals mechanistic insights into the regulation of insulin-degrading enzyme (2018), Biosci. Rep., 38, BSR20181416 .
[Durham 2015] Durham, T.B.; Toth, J.L.; Klimkowski, V.J.; Cao, J.X.; Siesky, A.M.; Alexander-Chacko, J.; Wu, G.Y.; Dixon, J.T.; McGee, J.E.; Wang, Y.; Guo, S.Y.; Cavitt, R.N.; Schindler, J.; Thibodeaux, S.J.; Calvert, N.A.; Coghlan, M.J.; Sindelar, D.K.; Christe, M.; Kiselyov, V.V.; Michael, M.D.; Sloop, K.W. Dual exosite-binding inhibitors of insulin-degrading enzyme challenge its role as the primary mediator of insulin clearance in vivo (2015), J. Biol. Chem., 290, 20044-20059 .
[Maianti 2019] Maianti, J.P.; Tan, G.A.; Vetere, A.; Welsh, A.J.; Wagner, B.K.; Seeliger, M.A.; Liu, D.R. Substrate-selective inhibitors that reprogram the activity of insulin-degrading enzyme (2019), Nat. Chem. Biol., 15, 565-574 .
[Smith-Carpenter 2018] Smith-Carpenter, J.E.; Alper, B.J. Functional requirement for human pitrilysin metallopeptidase 1 arginine 183, mutated in amyloidogenic neuropathy (2018), Protein Sci., 27, 861-873 .